References for The O-antigen Polymerase (OAP) Family (TC 9.B.67)

Bonfil, D.J., M. Ronen-Tarazi, D. Sültemeyer, J. Lieman-Hurwitz, D. Schatz, and A. Kaplan. (1998). A putative HCO3- transporter in the cyanobacterium Synechococcus sp. strain PCC7942. FEBS Lett. 430: 236-240.
Pan, Y., X. Ruan, M.A. Valvano, and L. Konermann. (2012). Validation of membrane protein topology models by oxidative labeling and mass spectrometry. J Am Soc Mass Spectrom 23: 889-898.
Schild, S., A.K. Lamprecht, and J. Reidl. (2005). Molecular and functional characterization of O antigen transfer in Vibrio cholerae. J. Biol. Chem. 280: 25936-25947.
Tyrrell, P.N., R.A. Kandasamy, C.M. Crotty, and G.S. Espie. (1996). Ethoxyzolamide differentially inhibits CO2 uptake and Na+-independent and Na+-dependent HCO3- uptake in the cyanobacterium Synechococcus sp. UTEX 625. Plant Physiol. 112: 79-88.